Data on one enzyme class from the literature (BRENDA) (part 1 of 2)
Reaction: (R)-lactate + 2 ferricytochrome c = pyruvate + 2 ferrocytochrome c + 2 H+

Natural substrates and products:
- study of the D-lactate transport and metabolism in Helianthus tuberosus, overview; Helianthus tuberosus [Atlante 2005]
- (R)-lactate + 2 ferricytochrome c -> pyruvate + 2 ferrocytochrome c; Homo sapiens, Ogataea angusta, Ogataea angusta tr6 [de Bari 2013, Smutok 2014]
- (R)-lactate + 2 ferricytochrome c -> pyruvate + 2 ferrocytochrome c (enzyme D-LDH is absolutely specific for these substrates in vivo); Arabidopsis thaliana [Welchen 2016]
- (R)-lactate + 2 ferricytochrome c -> pyruvate + ferrocytochrome c; Saccharomyces cerevisiae, Megasphaera elsdenii, Kluyveromyces lactis [Hatefi 1976, Nygaard 1961, Nygaard 1963, Brockman 1975, Olson 1979a, Olson 1979b, Lodi 1998, Lodi 1999]
- (R)-lactate + 2 ferricytochrome c -> pyruvate + ferrocytochrome c (pathway linked to respiratory chain); Kluyveromyces lactis [Lodi 1994]
- (R)-lactate + 2 ferricytochrome c -> pyruvate + ferrocytochrome c (required for growth on lactate as sole carbon source); Desulfovibrio vulgaris [Ogata 1981]
- (R)-lactate + 2 ferricytochrome c => pyruvate + ferrocytochrome c; Saccharomyces cerevisiae [Gregolin 1963]

Substrates and products:
- D-LDH activity assay and (R)-lactate-dependent cyt c and flavin reduction; Homo sapiens [de Bari 2013]
- D-LDH does not use glycolate as a substrate; Arabidopsis thaliana [Welchen 2016]
- no activity with propionate, acetate, glutarate, DL-3-hydroxybutyrate and 4-hydroxybutyrate; Arabidopsis thaliana [Engqvist 2009]
- no cross-reactivity with L-lactic acid; Saccharomyces cerevisiae [Pohanka 2009]
- (R)-lactate + 2 ferricytochrome c -> pyruvate + 2 ferrocytochrome c; Arabidopsis thaliana [Welchen 2016]
- (R)-lactate + 2 ferricytochrome c -> pyruvate + 2 ferrocytochrome c + 2 H+; Oryza sativa Indica Group, Oryza sativa Indica Group 93-11 [An 2017]
- (R)-lactate + ferricyanide -> pyruvate + ferrocyanide; Pseudomonas stutzeri, Saccharomyces cerevisiae [Ma 2007, Mourier 2008]
- (R)-lactate + ferricytochrome c -> pyruvate + ferrocytochrome c; Saccharomyces cerevisiae, Megasphaera elsdenii, Kluyveromyces lactis, Rhodopseudomonas palustris [Hatefi 1976, Nygaard 1961, Nygaard 1963, Brockman 1975, Olson 1979a, Olson 1979b, Lodi 1994, Lodi 1998, Lodi 1999, Horikiri 2004, Mourier 2008]
- (R)-lactate + ferricytochrome c -> pyruvate + ferrocytochrome c (traces of activity with L-isomer); Desulfovibrio vulgaris [Ogata 1981]
- (R)-lactate + ferricytochrome c => pyruvate + ferrocytochrome c (specific for D-isomer); Saccharomyces cerevisiae [Gregolin 1963]
- (R)-lactate + PMS-DCIP -> pyruvate + reduced PMS-DCIP (PMS-DCIP3 i.e. phenazine methosulfate and 2,6-dichlorophenolindophenol); Oryza sativa Indica Group, Oryza sativa Indica Group 93-11 [An 2017]
- D-2-hydroxybutyrate + cytochrome c -> 2-oxobutanoate + ferrocytochrome c; Saccharomyces cerevisiae, Megasphaera elsdenii, Desulfovibrio vulgaris [Hatefi 1976, Gregolin 1963, Nygaard 1961, Nygaard 1963, Brockman 1975, Ogata 1981]
- D-2-hydroxybutyrate + cytochrome c <=> 2-oxobutanoate + ferrocytochrome c (reversible under anaerobic conditions); Megasphaera elsdenii [Olson 1979b]
- D-2-hydroxybutyrate + ferricytochrome c -> ? (135% relative activity compared to (R)lactate, highest catalytic efficiency, prefered substrate); Arabidopsis thaliana [Engqvist 2009]
- D-2-hydroxybutyrate + PMS-DCIP -> 2-oxobutanoate + reduced PMS-DCIP (PMS-DCIP3 i.e. phenazine methosulfate and 2,6-dichlorophenolindophenol); Oryza sativa Indica Group, Oryza sativa Indica Group 93-11 [An 2017]
- D-2-hydroxyglutarate + ferricytochrome c -> ? (0.15% relative activity compared to (R)lactate); Arabidopsis thaliana [Engqvist 2009]
- D-2-hydroxyvalerate + cytochrome c -> 2-oxovalerate + ferrocytochrome c (very poor substrate); Saccharomyces cerevisiae [Nygaard 1961, Nygaard 1963]
- D-glycerate + ferricytochrome c -> ? (9.2% relative activity compared to (R)lactate); Arabidopsis thaliana [Engqvist 2009]
- D-lactate + 2 ferricytochrome -> pyruvate + 2 ferrocytochrome; Saccharomyces cerevisiae [Pohanka 2009]
- D-lactate + 2 ferricytochrome c -> pyruvate + 2 ferrocytochrome c (100% relative activity, prefered substrate, with a high catalytic efficiency 200- and 2000fold higher than that for L-lactate and glycolate, respectively); Arabidopsis thaliana [Engqvist 2009]
- D-lactate + 2 ferricytochrome c -> pyruvate + 2 ferrocytochrome c (substrate specific for D-LCR. D-LCR is efficient enough in transferring electrons from D-lactate to the next mediators); Saccharomyces cerevisiae [Pohanka 2008]
- D-lactate + 2,6-dichlorophenolindophenol -> pyruvate + reduced 2,6-dichlorophenolindophenol (i.e. DCPIP, via cofactor FAD, stereospecific enzyme); Pseudomonas stutzeri [Hao 2007]
- D-lactate + 2,6-dichlorophenolindophenol -> pyruvate + reduced 2,6-dichlorophenolindophenol (i.e. DCPIP, via cofactors FMN or FAD); Helianthus tuberosus [Atlante 2005]
- D-lactate + cytochrome c2ox -> pyruvate + cytochrome c2red; Saccharomyces cerevisiae [Mourier 2008]
- D-lactate + ferricyanide <=> pyruvate + ferrocyanide + H+; Megasphaera elsdenii [Brockman 1975]
- D-lactate + ferricytochrome c -> pyruvate + ferrocytochrome c; Saccharomyces cerevisiae [Pohanka 2009]
- D-lactate + oxidized phenazine methosulfate <=> pyruvate + reduced phenazine methosulfate + H+; Saccharomyces cerevisiae [Hatefi 1976, Gregolin 1963]
- DL-2-hydroxybutyrate + ferricytochrome c -> 2-oxobutanoate + ferrocytochrome c (40% of the activity with (R)-lactate); Rhodopseudomonas palustris [Horikiri 2004]
- DL-glycerate + ferricyanide -> ? (10% of the rate of D-lactate oxidation); Saccharomyces cerevisiae [Nygaard 1961]
- DL-glycerate + ferricytochrome c -> ? (10.3% relative activity compared to (R)lactate); Arabidopsis thaliana [Engqvist 2009]
- glycolate + ferricytochrome c -> ? (0.15% relative activity compared to (R)lactate, O2 does not function as the acceptor for glycolate electrons); Arabidopsis thaliana [Engqvist 2009]
- L-lactate + ferricytochrome c -> ? (10.8% relative activity compared to (R)lactate); Arabidopsis thaliana [Engqvist 2009]

Cofactors:
- no activity with NAD+ or NADP+; Megasphaera elsdenii, Desulfovibrio vulgaris [Brockman 1975, Ogata 1981]
- no activity with NAD+ or NADP+ as electron acceptors; Arabidopsis thaliana [Engqvist 2009]
- ubiquinone and its associated dehydrogenase systems do not serve as electron acceptors and are upstream of the entry site of D-LDH-derived electrons into the electron transport chain; Arabidopsis thaliana [Welchen 2016]
- 2,6-dichlorophenolindophenol (can substitute for cytochrome c); Saccharomyces cerevisiae, Megasphaera elsdenii, Desulfovibrio vulgaris [Hatefi 1976, Nygaard 1961, Nygaard 1963, Olson 1979b, Ogata 1981]
- cytochrome c; Saccharomyces cerevisiae, Megasphaera elsdenii, Ogataea angusta [Hatefi 1976, Nygaard 1961, Brockman 1975, Smutok 2014]
- cytochrome c (cytochome c from horse-, beef- and tuna-heart more active than yeast cytochome c); Saccharomyces cerevisiae [Gregolin 1963]
- cytochrome c (evaluation of the role of cytochrome c in D-lactate and methylglyoxal degradation. Recombinant expression of CYTC-1 in either the wild-type or cytc mutant background leads to increased tolerance to toxic concentrations of D-lactate and to a lesser extent also to methylglyoxal); Arabidopsis thaliana [Welchen 2016]
- cytochrome c (highly specific); Saccharomyces cerevisiae [Nygaard 1963]
- cytochrome c (only cytochrome c-553 from same organism, eucaryotic cytochromes are not reduced); Desulfovibrio vulgaris [Ogata 1981]
- FAD; Saccharomyces cerevisiae, Megasphaera elsdenii, Rhodopseudomonas palustris, Helianthus tuberosus, Arabidopsis thaliana [Hatefi 1976, Gregolin 1963, Nygaard 1961, Nygaard 1963, Brockman 1975, Olson 1979b, Horikiri 2004, Atlante 2005, Engqvist 2009]
- FAD (1 FAD per subunit); Megasphaera elsdenii [Olson 1979a]
- FAD (bound to the FAD binding domain of the enzyme); Pseudomonas stutzeri [Hao 2007]
- FAD (the enzyme is a flavoprotein. The flavin/pyridine cofactor redox state is detected fluorimetrically in cell homogenates); Homo sapiens [de Bari 2013]
- ferricytochrome c; Homo sapiens [de Bari 2013]
- FMN; Helianthus tuberosus [Atlante 2005]
- phenazine methosulfate (can substitute for cytochrome c); Saccharomyces cerevisiae, Desulfovibrio vulgaris [Hatefi 1976, Gregolin 1963, Nygaard 1963, Ogata 1981]

Metals and ions:
- Ca2+ (inhibitory); Saccharomyces cerevisiae [Nygaard 1963]
- Co2+ (restores activity after inhibition with o-phenanthroline); Megasphaera elsdenii [Brockman 1975]
- Cu2+ (rapid inactivation, can be restored by addition of dithiothreitol); Megasphaera elsdenii [Olson 1979a]
- Fe2+ (restores activity after inhibition with o-phenanthroline); Saccharomyces cerevisiae [Hatefi 1976]
- ferricyanide (can substitute for cytochrome c); Saccharomyces cerevisiae, Megasphaera elsdenii [Nygaard 1961, Nygaard 1963, Brockman 1975, Olson 1979a, Olson 1979b, Lodi 1999]
- ferricyanide (not suitable as electron acceptor); Saccharomyces cerevisiae [Hatefi 1976]
- Mg2+ (inhibitory); Saccharomyces cerevisiae [Nygaard 1963]
- Mn2+ (restores activity after inhibition with o-phenanthroline); Saccharomyces cerevisiae [Hatefi 1976]
- Zn2+ (required for activity); Megasphaera elsdenii [Olson 1979a]
- Zn2+ (restores activity after inhibition with o-phenanthroline); Megasphaera elsdenii [Brockman 1975]
- Zn2+ (very tightly bound to enzyme); Saccharomyces cerevisiae [Hatefi 1976, Gregolin 1963]

Activators (+):
- growth on lactate and ethanol yields much higher activities than grows on glucose; Saccharomyces cerevisiae [Lodi 1999]
- the enzyme is induced by lacate as sole carbon source during growth; Pseudomonas stutzeri [Hao 2007]
- carboxylic acid (activates, stimulation is non-competitive, hyperbolic and its dimension is directly related to the number of carboxylic groups on the activator. Stimulation does not affect the yield of oxidative phosphorylation); Saccharomyces cerevisiae [Mourier 2008]
- D-lactate (stimulation with D-lactate as substrate, is insensitive to malate or pyruvate addition); Saccharomyces cerevisiae [Mourier 2008]
- EDTA (slightly stimulating); Desulfovibrio vulgaris [Ogata 1981]
- L-malate (non-competitive activation); Saccharomyces cerevisiae [Mourier 2008]

Inhibitors (-):
- antimycin A does not affect the enzyme activity. Myxothiazol binds to the quinone-binding site and blocks electron transfer from ubiquinol to cytochrome b. At 20 mM myxothiazol the sensitivity of wild-type plants to D-lactate is not affected. Inhibition of complex III does not affect D-lactate oxidation; Arabidopsis thaliana [Welchen 2016]
- 2-hydroxybutanoate (irreversible inactivation, modification of FAD); Megasphaera elsdenii [Olson 1979b]
- 2-oxobutanoate (inactivation under anaerobic conditions); Megasphaera elsdenii [Olson 1979b]
- cyanide; Desulfovibrio vulgaris [Ogata 1981]
- DL-glycerate (strong inhibition); Saccharomyces cerevisiae [Nygaard 1961]
- EDTA; Saccharomyces cerevisiae, Megasphaera elsdenii [Gregolin 1963, Olson 1979a]
- EDTA (no inhibitor); Desulfovibrio vulgaris [Ogata 1981]
- high ionic strength; Saccharomyces cerevisiae [Nygaard 1963]
- o-phenanthroline; Saccharomyces cerevisiae [Hatefi 1976]
- o-phenanthroline (very strong); Saccharomyces cerevisiae, Desulfovibrio vulgaris [Gregolin 1963, Ogata 1981]
- o-phenanthroline (very strong, reactivation with Zn2+ and Co2+); Megasphaera elsdenii [Brockman 1975]
- oxalate; Saccharomyces cerevisiae, Desulfovibrio vulgaris, Homo sapiens [Gregolin 1963, Ogata 1981, de Bari 2013]
- oxalate (competitive); Saccharomyces cerevisiae, Rhodopseudomonas palustris [Nygaard 1961, Horikiri 2004]
- oxaloacetate (competitive); Saccharomyces cerevisiae [Nygaard 1961]
- p-chloromercuribenzoate (weak); Desulfovibrio vulgaris [Ogata 1981]
- p-Mercuriphenylsulfonate; Saccharomyces cerevisiae [Gregolin 1963]
- phenylsuccinate; Helianthus tuberosus [Atlante 2005]

Ki:
- 0.0016 mM for oxalate; Saccharomyces cerevisiae [Nygaard 1961]
- 0.01 mM for oxaloacetate; Saccharomyces cerevisiae [Nygaard 1961]
- 0.12 mM for oxalate (pH 8.0, 30°C); Rhodopseudomonas palustris [Horikiri 2004]

KM:
- kinetics of D-lactate metabolism, overview; Helianthus tuberosus [Atlante 2005]
- 0.0026 mM for D-lactate; Megasphaera elsdenii [Olson 1979a]
- 0.0054 mM for cytochrome c; Saccharomyces cerevisiae [Hatefi 1976]
- 0.0054 mM for cytochrome c (from horse heart); Saccharomyces cerevisiae [Gregolin 1963]
- 0.01102 mM for D-2-hydroxybutyrate (cosubstrate: ferrocytochrome c, pH 8.35, 25°C); Oryza sativa Indica Group [An 2017]
- 0.013 mM for D-lactate (with ferricyanide); Megasphaera elsdenii [Brockman 1975]
- 0.0149 mM for D-2-hydroxybutyrate (cosubstrate: phenazine methosulfate and 2,6-dichlorophenolindophenol, pH 8.35, 25°C); Oryza sativa Indica Group [An 2017]
- 0.0414 mM for (R)-lactate (cosubstrate: ferrocytochrome c, pH 8.35, 25°C); Oryza sativa Indica Group [An 2017]
- 0.055 mM for D-lactate; Saccharomyces cerevisiae [Nygaard 1961]
- 0.061 mM for D-2-hydroxybutyrate; Arabidopsis thaliana [Engqvist 2009]
- 0.0682 mM for (R)-lactate (cosubstrate: phenazine methosulfate and 2,6-dichlorophenolindophenol, pH 8.35, 25°C); Oryza sativa Indica Group [An 2017]
- 0.164 mM for D-lactate; Arabidopsis thaliana [Engqvist 2009]
- 0.23 mM for ferricyanide; Megasphaera elsdenii [Brockman 1975]
- 0.264 mM for (R)-lactate (30°C, pH 7.5); Pseudomonas stutzeri [Ma 2007]
- 0.285 mM for D-lactate; Saccharomyces cerevisiae [Hatefi 1976, Gregolin 1963]
- 0.432 mM for glycolate; Arabidopsis thaliana [Engqvist 2009]
- 0.8 mM for D-lactate; Desulfovibrio vulgaris [Ogata 1981]
- 0.8 mM for D-lactate (pH 8.0, 30°C); Rhodopseudomonas palustris [Horikiri 2004]
- 1.34 mM for D-2-hydroxybutyrate; Saccharomyces cerevisiae [Nygaard 1961]
- 1.4 mM for D-2-hydroxybutyrate; Saccharomyces cerevisiae [Hatefi 1976, Gregolin 1963]
- 2.5 mM for D-2-hydroxyvalerate; Saccharomyces cerevisiae [Nygaard 1961]
- 26 mM for D-lactate (with complete electron transport system); Megasphaera elsdenii [Brockman 1975]
- 4.45 mM for oxidized phenazine methosulfate; Saccharomyces cerevisiae [Hatefi 1976, Gregolin 1963]
- 4.486 mM for L-lactate; Arabidopsis thaliana [Engqvist 2009]
- 5 mM for D-lactate (pH 7.0, 25°C); Helianthus tuberosus [Atlante 2005]
- 8.871 mM for D-glycerate; Arabidopsis thaliana [Engqvist 2009]

kcat:
- 0.00167 s-1 for glycolate; Arabidopsis thaliana [Engqvist 2009]
- 0.1 s-1 for D-glycerate; Arabidopsis thaliana [Engqvist 2009]
- 0.1167 s-1 for L-lactate; Arabidopsis thaliana [Engqvist 2009]
- 1.083 s-1 for D-lactate; Arabidopsis thaliana [Engqvist 2009]
- 1.467 s-1 for D-2-hydroxybutyrate; Arabidopsis thaliana [Engqvist 2009]
- 10.03 s-1 for D-2-hydroxybutyrate (cosubstrate: phenazine methosulfate and 2,6-dichlorophenolindophenol, pH 8.35, 25°C); Oryza sativa Indica Group [An 2017]
- 1500 s-1 for D-lactate (per mol flavin); Saccharomyces cerevisiae [Gregolin 1963]
- 2.6 s-1 for (R)-lactate (cosubstrate: phenazine methosulfate and 2,6-dichlorophenolindophenol, pH 8.35, 25°C); Oryza sativa Indica Group [An 2017]
- 250 s-1 for D-lactate (per mol flavin); Saccharomyces cerevisiae [Nygaard 1961]
- 5.77 s-1 for (R)-lactate (cosubstrate: ferrocytochrome c, pH 8.35, 25°C); Oryza sativa Indica Group [An 2017]
- 9.58 s-1 for D-2-hydroxybutyrate (cosubstrate: ferrocytochrome c, pH 8.35, 25°C); Oryza sativa Indica Group [An 2017]

kcat/KM:
- 0.0033 mM-1 s-1 for glycolate; Arabidopsis thaliana [Engqvist 2009]
- 0.0167 mM-1 s-1 for D-glycerate; Arabidopsis thaliana [Engqvist 2009]
- 0.033 mM-1 s-1 for L-lactate; Arabidopsis thaliana [Engqvist 2009]
- 139 mM-1 s-1 for D-2-hydroxybutyrate (cosubstrate: phenazine methosulfate and 2,6-dichlorophenolindophenol, pH 8.35, 25°C); Oryza sativa Indica Group [An 2017]
- 24.17 mM-1 s-1 for D-2-hydroxybutyrate; Arabidopsis thaliana [Engqvist 2009]
- 38.1 mM-1 s-1 for (R)-lactate (cosubstrate: phenazine methosulfate and 2,6-dichlorophenolindophenol, pH 8.35, 25°C); Oryza sativa Indica Group [An 2017]
- 6.583 mM-1 s-1 for D-lactate; Arabidopsis thaliana [Engqvist 2009]
- 675 mM-1 s-1 for (R)-lactate (cosubstrate: ferrocytochrome c, pH 8.35, 25°C); Oryza sativa Indica Group [An 2017]
- 869 mM-1 s-1 for D-2-hydroxybutyrate (cosubstrate: ferrocytochrome c, pH 8.35, 25°C); Oryza sativa Indica Group [An 2017]

Specific activity:
- 0.203 µmol/min/mg (after purification by 4-hydroxy-alpha-cyanocinnamic acid-AH-Sepharose column chromatography, pH and temperature not specified in the publication); Saccharomyces cerevisiae [Pohanka 2009]
- 0.342 µmol/min/mg (after purification by hydroxylapatite column chromatography and 4-hydroxy-alpha-cyanocinnamic acid-AH-Sepharose column chromatography, pH and temperature not specified in the publication); Saccharomyces cerevisiae [Pohanka 2009]
- 1670 µmol/min/mg (purified enzyme); Saccharomyces cerevisiae [Gregolin 1963]
- 2.7 µmol/min/mg; Pseudomonas stutzeri [Ma 2007]
- 20.3 µmol/min/mg (purified enzyme); Megasphaera elsdenii [Olson 1979a]
- 3.38 µmol/min/mg (enzyme purified on H-Sepharose with covalently bound 4-hydroxy-alpha cyanocinnamic acid); Saccharomyces cerevisiae [Pohanka 2009]
- 5.71 µmol/min/mg (combination of chromatography on hydroxylapatite and H-Sepharose with covalently bound 4-hydroxy-alpha cyanocinnamic acid); Saccharomyces cerevisiae [Pohanka 2009]
- 87 µmol/min/mg (purified enzyme); Saccharomyces cerevisiae [Nygaard 1961]

Function:
- malfunction (under methylglyoxal treatment, silencing of OsD-LDH in rice results in the accumulation of methylglyoxal and D-lactate, the decrease of reduced glutathione in leaves, and ultimately severe growth inhibition. The silencing of OsD-LDH does not affect the growth under photorespiration conditions); Oryza sativa Indica Group [An 2017]
- metabolism (prostate cancer cells metabolize D-lactate inside mitochondria via a D-lactate dehydrogenase which is more active and highly expressed than in normal cells. D-Lactate can enter prostate mitochondria and cause the export of newly synthesized malate in a carrier-mediated manner, with the rate of malate efflux from mitochondria being twofold higher in cancer compared to healthy cells, overview); Homo sapiens [de Bari 2013]
- metabolism (the enzyme participates in methylglyoxal metabolism by affecting the activity of the glyoxalase system and aldoketo reductases); Oryza sativa Indica Group [An 2017]
- physiological function (participates in the methylglyoxal pathway); Arabidopsis thaliana [Engqvist 2009]
- physiological function (the mitochondrial D-lactate dehydrogenase, a membrane flavoprotein, from both cancer (PC-3) and normal (PNT1A) prostate cells can metabolize D-lactate in an energy competent manner); Homo sapiens [de Bari 2013]
- physiological function (transgenic plants overexpressing both D-LDH and cytochrome c have enhanced capacity to detoxify D-lactate and methylglyoxal, indicating that both proteins can be limiting factors in the detoxification process); Arabidopsis thaliana [Welchen 2016]

Localisation:
- equally distributed between soluble and membrane fraction; Desulfovibrio vulgaris [Ogata 1981]
- membrane; Pseudomonas stutzeri [Ma 2007]
- mitochondrial inner membrane (the enzyme is located on the inner face of the inner mitochondrial membrane); Homo sapiens [de Bari 2013]
- mitochondrial intermembrane space (localization of recombinantly expressed GFP-tagged enzyme); Arabidopsis thaliana [Welchen 2016]
- mitochondrion; Saccharomyces cerevisiae, Kluyveromyces lactis, Ogataea angusta, Oryza sativa Indica Group [Hatefi 1976, Gregolin 1963, Nygaard 1961, Nygaard 1963, Lodi 1994, Lodi 1999, Mourier 2008, Pohanka 2009, Karkovska 2016, An 2017]
- mitochondrion (either on the inner side of the inner mitochondrial membrane or in the matrix); Helianthus tuberosus [Atlante 2005]

Source tissue:
- cell suspension culture; Arabidopsis thaliana [Welchen 2016]
- culture condition:aerobically-grown cell; Saccharomyces cerevisiae [Mourier 2008]
- culture condition:D-lactate-grown cell (D-lactate as sole carbon source); Pseudomonas stutzeri [Hao 2007]
- culture condition:DL-lactate-grown cell (cells cultured in a medium containing DL-lactate as the sole carbon source); Pseudomonas stutzeri [Ma 2007]
- leaf; Arabidopsis thaliana [Welchen 2016]
- PC-3 cell; Homo sapiens [de Bari 2013]
- PNT-1A cell; Homo sapiens [de Bari 2013]
- prostate cancer cell; Homo sapiens [de Bari 2013]
- prostate gland; Homo sapiens [de Bari 2013]
- seedling; Arabidopsis thaliana [Welchen 2016]

Variants:
- construction and evaluation of amperometric cell debris-based biosensors using constant-potential amperometry in a three-electrode configuration with an Ag/AgCl/KCl(3M) reference electrode and a Pt-wire counter-electrode. The strain DELTAcyb2/DLD1 is a suitable biorecognition element for the construction of biosensors selective for D-lactate, overview; Ogataea angusta [Smutok 2014]
- mRNAs are present in both d2hgdh mutant lines, but not in dldh1-1 and dldh1-2 mutant lines; Arabidopsis thaliana [Engqvist 2009]
- mutation in Hap1p/2/3/4/5 gene loci for regulation studies; Saccharomyces cerevisiae [Lodi 1999]
- mutation in fog1, fog 2 and Klhap2 gene loci for regulation studies; Kluyveromyces lactis [Lodi 1998]
- overexpression of DLDH coupling with the deletion of L-lactate-cytochrome c oxidoreductase activity opens possibility for usage of the strain as a base for construction of bioreactor for removing toxic D-lactate from fermented products due to oxidation to nontoxic pyruvate. Construction and evaluation of a bioreactor for oxidation of toxic D-lactate using yeast cells overproducing D-lactate cytochrome c oxidoreductase, using permeabilized cells and alginate gel. The efficiency of enzymatic oxidation of D-lactate by the bioreactor prototype tightly depends on flow rate through the column; Ogataea angusta [Karkovska 2016]

Subunits:
- dimer (2 * 55000, sedimentation equilibrium centrifugation and SDS-PAGE); Megasphaera elsdenii [Olson 1979a]
- homodimer (2 * 59000, sequence analysis); Arabidopsis thaliana [Engqvist 2009]
- homodimer (x * 62000, recombinant enzyme, SDS-PAGE); Arabidopsis thaliana [Welchen 2016]
- tetramer (4 * 57000, SDS-PAGE); Rhodopseudomonas palustris [Horikiri 2004]

Molecular weight:
- 100000 Da (sedimentation equilibrium centrifugation); Saccharomyces cerevisiae [Hatefi 1976]
- 105000 Da (sedimentation equilibrium centrifugation); Megasphaera elsdenii [Olson 1979a]
- 110000 Da (recombinant enzyme, native PAGE); Arabidopsis thaliana [Welchen 2016]
- 125000 Da; Megasphaera elsdenii [Brockman 1975]
- 135000 Da (gel filtration); Arabidopsis thaliana [Engqvist 2009]
- 235000 Da (gel filtration); Rhodopseudomonas palustris [Horikiri 2004]
- 55000 Da (2 * 55000, sedimentation equilibrium centrifugation and SDS-PAGE); Megasphaera elsdenii [Olson 1979a]
- 57000 Da (4 * 57000, SDS-PAGE); Rhodopseudomonas palustris [Horikiri 2004]
- 59000 Da (2 * 59000, sequence analysis); Arabidopsis thaliana [Engqvist 2009]

pH optimum:
- 6-8; Megasphaera elsdenii [Brockman 1975]
- 6.5 (with ferricyanide); Saccharomyces cerevisiae [Nygaard 1961]
- 7; Saccharomyces cerevisiae [Pohanka 2008]
- 7 (assay at); Helianthus tuberosus [Atlante 2005]
- 7 (phosphate buffer); Saccharomyces cerevisiae [Gregolin 1963]
- 7.5 (assay at); Pseudomonas stutzeri, Homo sapiens [Hao 2007, de Bari 2013]
- 7.5 (imidazole and Tris buffer); Saccharomyces cerevisiae [Gregolin 1963]
- 7.5 (with cytochrome c); Saccharomyces cerevisiae [Nygaard 1961]
- 7.5-9; Desulfovibrio vulgaris [Ogata 1981]
- 7.8 (assay at); Ogataea angusta [Karkovska 2016, Smutok 2014]
- 8-9 (pH optimum for D-lactate, L-lactate and glycolate oxidation); Arabidopsis thaliana [Engqvist 2009]
- 8.35; Oryza sativa Indica Group [An 2017]
- 8.5; Rhodopseudomonas palustris [Horikiri 2004]

pH range:
- 5-9 (no activity at pH 5, almost maximum activity at pH 9); Desulfovibrio vulgaris [Ogata 1981]
- 5.5-7.5 (very low activity with ferricyanide); Saccharomyces cerevisiae [Nygaard 1961]
- 5.5-8.5 (low activity with cytochrome c at pH 5.5, almost maximum activity at pH 8.5); Saccharomyces cerevisiae [Nygaard 1961]
- 7-10 (pH 7.0: about 50% of maximal activity, pH 10.0: about 70% of maximal activity); Oryza sativa Indica Group [An 2017]

Temperature optimum:
- 20 °C (assay at, in permeabilized cells); Ogataea angusta [Karkovska 2016]
- 25 °C (assay at); Helianthus tuberosus [Atlante 2005]
- 30 °C (assay at); Pseudomonas stutzeri [Hao 2007]
- 35 °C; Oryza sativa Indica Group [An 2017]
- 37 °C (assay at); Homo sapiens [de Bari 2013]
- 50 °C; Rhodopseudomonas palustris [Horikiri 2004]

Enzyme: EC 1.1.2.4: D-lactate dehydrogenase (cytochrome).
Class: Oxidoreductases > Acting on the CH-OH group of donors > With a cytochrome as acceptor
Synonyms: AtD-LDH, cytochrome-dependent D-(-)-lactate dehydrogenase, cytochromec-dependent D-LDH, D(-)-lactic cytochrome c reductase, D-iLDH, D-lactate cytochrome c oxidoreductase, D-lactate dehydrogenase (cytochrome), D-lactate dehydrogenase [cytochrome], mitochondrial, D-lactate ferricytochrome c oxidoreductase, D-lactate-cytochrome c reductase, D-lactate: cytochrome c oxidoreductase, D-LCR, D-LDH, DLD, DLD1, DLDH, glycolate deshydrogenase, iLDH, L-lactate-cytochrome c oxidoreductase, lactic acid dehydrogenase, NAD+-independent LDH, Os07g06890
BRENDA pathways: methylglyoxal degradation
KEGG pathways: Pyruvate metabolism
MetaCyc pathways: methylglyoxal degradation VI; methylglyoxal degradation VIII
Protein:
- Saccharomyces cerevisiae, Megasphaera elsdenii, Desulfovibrio vulgaris, Kluyveromyces lactis, Pseudomonas stutzeri, Oryza sativa Indica Group, Oryza sativa Indica Group 93-11 [Hatefi 1976, Gregolin 1963, Nygaard 1961, Nygaard 1963, Brockman 1975, Olson 1979a, Olson 1979b, Ogata 1981, Lodi 1994, Lodi 1998, Hao 2007, Ma 2007, Mourier 2008, Pohanka 2008, Pohanka 2009, An 2017]
- Jerusalem artichoke; Helianthus tuberosus [Atlante 2005]
- No. 7, growth photoanaerobically on lactate; Rhodopseudomonas palustris [Horikiri 2004]
- different strains and mutants; Saccharomyces cerevisiae [Lodi 1999]
- DLD (Q94AX4); Arabidopsis thaliana [Engqvist 2009, Welchen 2016]
- HPODL_02175 (W1QLN6); Ogataea angusta, Ogataea angusta tr6 [Karkovska 2016, Smutok 2014]
- LDHD (Q86WU2); Homo sapiens [de Bari 2013]

References:
[Hatefi 1976] Hatefi, Y.; Stiggall, D.L. Metal-containing flavoprotein dehydrogenases (1976), The Enzymes, 3rd Ed. (Boyer, P. D. , ed. ), 13, 175-297.
[Gregolin 1963] Gregolin, C.; Singer, T.P. The lactic dehydrogenase of yeast. III. D(-)lactic cytochrome c reductase, a zinc-flavoprotein from aerobic yeast (1963), Biochim. Biophys. Acta, 67, 201-218.
[Nygaard 1961] Nygaard, A.P. D(-)-lactic cytochrome c reductase, a flavoprotein from yeast (1961), J. Biol. Chem., 236, 920-925.
[Nygaard 1963] Nygaard, A.P. Lactate dehydrogenases of yeast (1963), The Enzymes, 2nd Ed (Boyer, P. D. , Lardy, H. , Myrbäck, K. , eds. ), 7, 557-565.
[Brockman 1975] Brockman, H.L.; Wood, W.A. D-lactate dehydrogenase of Peptostreptococcus elsdenii (1975), Methods Enzymol., 41B, 309-312.
[Olson 1979a] Olson, S.T.; Massey, V. Purification and properties of the flavoenzyme D-lactate dehydrogenase from Megasphaera elsdenii (1979), Biochemistry, 18, 4714-4723.
[Olson 1979b] Olson, S.T.; Massey, V.; Ghisla, S.; Whitfield, C.D. Suicide inactivation of the flavoenzyme D-lactate dehydrogenase by alpha-hydroxybutynoate (1979), Biochemistry, 18, 4724-4731.
[Ogata 1981] Ogata, M.; Arihara, K.; Yagi, T. D-Lactate dehydrogenase of Desulfovibrio vulgaris (1981), J. Biochem., 89, 1423-1431.
[Lodi 1994] Lodi, T.; O'Connor, D.; Goffrini, P.; Ferrero, I. Carbon catabolite repression in Kluyveromyces lactis: isolation and characterization of the KlDLD gene encoding the mitochondrial enzyme D-lactate ferricytochrome c oxidoreductase (1994), Mol. Gen. Genet., 244, 622-629.
[Lodi 1998] Lodi, T.; Goffrini, P.; Bolondi, I.; Ferrero, I. Transcriptional regulation of the KlDLD gene, encoding the mitochondrial enzyme D-lactate ferricytochrome c oxidoreductase in Kluyveromyces lactis: effect of Klhap2 and fog mutations (1998), Curr. Genet., 34, 12-20.
[Lodi 1999] Lodi, T.; Alberti, A.; Guiard, B.; Ferrero, I. Regulation of the Saccharomyces cerevisiae DLD1 gene encoding the mitochondrial protein D-lactate ferricytochrome c oxidoreductase by HAP1 and HAP2/3/4/5 (1999), Mol. Gen. Genet., 262, 623-632.
[Horikiri 2004] Horikiri, S.; Aizawa, Y.; Kai, T.; Amachi, S.; Shinoyama, H.; Fujii, T. Electron acquisition system constructed from an NAD-independent D-lactate dehydrogenase and cytochrome c2 in Rhodopseudomonas palustris No. 7 (2004), Biosci. Biotechnol. Biochem., 68, 516-522.
[Atlante 2005] Atlante, A.; de Bari, L.; Valenti, D.; Pizzuto, R.; Paventi, G.; Passarella, S. Transport and metabolism of D-lactate in Jerusalem artichoke mitochondria (2005), Biochim. Biophys. Acta, 1708, 13-22.
[Hao 2007] Hao, J.; Ma, C.; Gao, C.; Qiu, J.; Wang, M.; Zhang, Y.; Cui, X.; Xu, P. Pseudomonas stutzeri as a novel biocatalyst for pyruvate production from DL-lactate (2007), Biotechnol. Lett., 29, 105-110.
[Ma 2007] Ma, C.; Gao, C.; Qiu, J.; Hao, J.; Liu, W.; Wang, A.; Zhang, Y.; Wang, M.; Xu, P. Membrane-bound L- and D-lactate dehydrogenase activities of a newly isolated Pseudomonas stutzeri strain (2007), Appl. Microbiol. Biotechnol., 77, 91-98.
[Mourier 2008] Mourier, A.; Vallortigara, J.; Yoboue, E.D.; Rigoulet, M.; Devin, A. Kinetic activation of yeast mitochondrial d-lactate dehydrogenase by carboxylic acids (2008), Biochim. Biophys. Acta, 1777, 1283-1288.
[Engqvist 2009] Engqvist, M.; Drincovich, M.F.; Fluegge, U.I.; Maurino, V.G. Two D-2-hydroxy-acid dehydrogenases in Arabidopsis thaliana with catalytic capacities to participate in the last reactions of the methylglyoxal and beta-oxidation pathways (2009), J. Biol. Chem., 284, 25026-25037.
[Pohanka 2008] Pohanka, M.; Zboril, P. Amperometric biosensor for D-lactate assay (2008), Food Technol. Biotechnol., 46, 107-110.
[Pohanka 2009] Pohanka, M.; Zboril, P.; Pikula, J. D-Lactate dehydrogenase (cytochrome) from saccharomyces cerevisiae purification by fast protein liquid chromatography (2009), Pol. J. Chem., 83, 415-420.
[de Bari 2013] de Bari, L.; Moro, L.; Passarella, S. Prostate cancer cells metabolize D-lactate inside mitochondria via a D-lactate dehydrogenase which is more active and highly expressed than in normal cells (2013), FEBS Lett., 587, 467-473.
[Karkovska 2016] Karkovska, M.; Smutok, O.; Gonchar, M. Laboratory prototype of bioreactor for oxidation of toxic D-lactate using yeast cells overproducing D-lactate cytochrome c oxidoreductase (2016), BioMed Res. Int., 2016, 4652876 .
[Welchen 2016] Welchen, E.; Schmitz, J.; Fuchs, P.; Garcia, L.; Wagner, S.; Wienstroer, J.; Schertl, P.; Braun, H.P.; Schwarzlaender, M.; Gonzalez, D.H.; Maurino, V.G. D-Lactate dehydrogenase links methylglyoxal degradation and electron transport through cytochrome c (2016), Plant Physiol., 172, 901-912 .
[Smutok 2014] Smutok, O.V.; Dmytruk, K.V.; Karkovska, M.I.; Schuhmann, W.; Gonchar, M.V.; Sibirny, A.A. D-Lactate-selective amperometric biosensor based on the cell debris of the recombinant yeast Hansenula polymorpha (2014), Talanta, 125, 227-232 .
[An 2017] An, B.; Lan, J.; Deng, X.; Chen, S.; Ouyang, C.; Shi, H.; Yang, J.; Li, Y. Silencing of D-lactate dehydrogenase impedes glyoxalase system and leads to methylglyoxal accumulation and growth inhibition in rice (2017), Front. Plant Sci., 8, 2071 .